Glycine regulon
Vibrio harveyi ATCC BAA-1116, RegPrecise 3

Biological process: Glycine metabolism
Effector: Glycine
Regulator family: RF00504
Regulog: Glycine - Vibrionales
Regulator type: RNA regulatory element
Size: 1 genes in 1 operons
Method: comparative genomics reconstruction; positions are relative to the first gene's start codon

Regulated operons:
Operon glyP
  Element: TGAAGACTGCAGGAG... at -326 (score 29); CTCTGGAGAGAACCG... at -210 (score 63.8)
  glyP (VIBHAR_02469): Sodium/glycine symporter GlyP
